Complex: Glutamate receptor 7 complex, metabotropic
Species: Homo sapiens
Database: CORUM
Synonyms: GRM7 homodimer
Functions: G protein-coupled receptor signaling pathway; G protein-coupled glutamate receptor signaling pathway; glutamate receptor activity
Cell line: COS-7 cells
Purification: fluorescent resonance energy transfer
Reference: PMID 20826542

Subunits (1):
- GRM7 (glutamate metabotropic receptor 7): Metabotropic glutamate receptor 7; 2 copies
